Ligand: pregnenolone sulphate
Type: metabolite

Targets:
glycine receptor α1 subunit [GLRA1] (antagonist, selective; pKi 5.7; human)
glycine receptor α2 subunit [GLRA2] (antagonist, selective; pKi 5.3; human)
glycine receptor β subunit [GLRB] (antagonist, selective; pKi 5.0; human; when co-expressed with the α2 subunit)
glycine receptor β subunit [GLRB] (antagonist, selective; pKi 5.6; human; when co-expressed with the α1 subunit)
TRPM1 [TRPM1] (activator, non-selective; human; PMID 21278253)
TRPM3 [TRPM3] (activator, non-selective; pEC50 4.9; human; PMID 18978782)